Reaction: NADH + H+ + Cytochrome b5 <-> NAD+ + Reduced cytochrome b5 (SABIO-RK)

Homo sapiens: NADH dehydrogenase (EC 1.6.99.3). Source: Purification and Properties of Human Erythrocyte Membrane NADH- Cytochrome b5 Reductase (PMID 7294831).
  - H+ + NADH + Cytochrome b5 => Reduced cytochrome b5 + NAD+; tissue erythrocyte; pH 7.2, 25 °C; Km(Cytochrome b5) 2e-05 M, concentration(Cytochrome b5) 3.9e-05 M, Km(NADH) 6e-07 M, Vmax 4.533 mol s^-1 g^-1, concentration(NADH) 0.0001 M